Subunit: PAQR3
Organism: Homo sapiens

Complexes listed under this subunit:
- PAQR3-SCAP-complex: SCAP, PAQR3 [CORUM; PMID 26311497]
- PAQR3-SREBF2 complex: SREBF2, PAQR3 [CORUM; PMID 26311497]
- INSIG1-PAQR3 complex: INSIG1, PAQR3 [CORUM; PMID 26311497]
- PAQR3-SCAP-SREBF2 complex: SCAP, SREBF2, PAQR3 [CORUM; PMID 26311497]